Organism: Pseudomonas aeruginosa PAO1
General function: Involved in catalytic activity
Specific function: ATP + sulfate = diphosphate + adenylyl sulfate

Gene Ontology:
Function: adenylyltransferase activity; catalytic activity; nucleotidyltransferase activity; sulfate adenylyltransferase (ATP) activity; sulfate adenylyltransferase activity; transferase activity; transferase activity, transferring phosphorus-containing groups
Process: cellular metabolic process; metabolic process; sulfate reduction; sulfur metabolic process

Protein: Sulfate adenylyltransferase subunit 2 (cysD, PA4443); also called ATP-sulfurylase small subunit, Sulfate adenylate transferase, SAT